Pathway: selenocysteinyl-tRNA(Sec) biosynthesis
Organism: Pyrococcus horikoshii (strain ATCC 700860 / DSM 12428 / JCM 9974 / NBRC 100139 / OT-3)

Class: Aminoacyl-tRNA biosynthesis

Sub-pathway: L-seryl-tRNA(Sec) from L-serine and tRNA(Sec)
Step 1 of 1: Serine--tRNA ligase, gene serS (PH0710), UniProt O58441, EC 6.1.1.11
  tRNA(Ser) + L-serine + ATP = L-seryl-tRNA(Ser) + AMP + diphosphate + H(+) [RHEA:12292]
  tRNA(Sec) + L-serine + ATP = L-seryl-tRNA(Sec) + AMP + diphosphate + H(+) [RHEA:42580]
  Location: Cytoplasm
  Function: Catalyzes the attachment of serine to tRNA(Ser). Is also able to aminoacylate tRNA(Sec) with serine, to form the misacylated tRNA L-seryl-tRNA(Sec), which will be further converted into selenocysteinyl-tRNA(Sec).
  Evidence for the pathway: by sequence model
